CD34 (Homo sapiens): relations recorded in Comparative Toxicogenomics Database
Gene-to-gene relations here were derived automatically, often by joining two papers through a shared chemical. They need not mean that one gene acts on the other.

CD34 has its expression controlled by AKT1; ESR2; MET; MIRLET7C [PMID 24704393].
CD34 is affected by 1,1,1-Trichloro-2-(o-chlorophenyl)-2-(p-chlorophenyl)ethane [PMID 18204070]; 17beta-estradiol [PMID 20404318]; 2,2',5,5'-tetrachlorobiphenyl [PMID 36804509]; 2,3,7,8-tetrachlorodibenzodioxine [PMID 28049042]; 3-Nitrobenzanthrone [PMID 34036453]; 4-hydroxyphenyl retinamide [PMID 15958647]; Arsenic Trioxide [PMID 18922899, 31307525]; CGP 52608 [PMID 28238834]; Delta(9)-tetrahydrocannabinol [PMID 32272438]; L-ascorbic acid [PMID 16443354]; N(alpha)-methyl-L-tryptophan [PMID 31054353]; Quinupristin-dalfopristin [PMID 16297520]; aflatoxin B1 [PMID 27153756]; all-trans-retinoic acid [PMID 16443354]; aminoguanidine [PMID 19266598]; arsenite(3-) [PMID 22011395, 24704393]; asbestos [PMID 22398240]; benzo[a]pyrene [PMID 27901495]; bisphenol A [PMID 31601247]; clothianidin [PMID 31626844]; dioxygen [PMID 23725749]; doxorubicin [PMID 29803840]; erythromycin A [PMID 16297520]; fulvestrant [PMID 31601247]; isotretinoin [PMID 20436886].
CD34 is affected by melphalan [PMID 10618687]; nickel atom [PMID 24768652, 25583101]; omacetaxine mepesuccinate [PMID 31307525]; orlistat [PMID 32045588]; phorbol 13-acetate 12-myristate [PMID 18922899]; prednisolone [PMID 10618687]; sodium arsenite [PMID 19615344, 30167605]; triclosan [PMID 30510588]; valsartan [PMID 22768174]; zoledronic acid [PMID 24714768].
CD34 is in a complex with RORA.